Enzyme: 2-coumarate reductase
EC 1.3.1.11
Class: Oxidoreductases > Acting on the CH-CH group of donors > With NAD+ or NADP+ as acceptor
Systematic name: 3-(2-hydroxyphenyl)propanoate:NAD+ oxidoreductase
Also called: melilotate dehydrogenase

[Reaction]
  3-(2-hydroxyphenyl)propanoate + NAD+ = 2-coumarate + NADH + H+

[Reactions in KEGG]
  3-(2-Hydroxyphenyl)propanoate + NAD+ <=> trans-2-Hydroxycinnamate + NADH + H+ (R03709)

[Substrates]
  3-(2-hydroxyphenyl)propanoate; NAD+

[Products]
  2-coumarate; NADH; H+

[Pathways]
  Phenylalanine metabolism (map00360)
  Metabolic pathways (map01100)
  Microbial metabolism in diverse environments (map01120)

[History]
  EC 1.3.1.11 created 1972

[References]
  LEVY CC and WEINSTEIN GD. THE METABOLISM OF COUMARIN BY A MICROORGANISM. II. THE REDUCTION OF O-COUMARIC ACID TO MELILOTIC ACID. Biochemistry 3:1944-7 (1964) PMID:14269315
